MNXR130666: carbonyl reductase (NADPH)

Reaction: 5beta-androstane-3beta,17beta-diol (MNXM1108161) + NADP(+) (MNXM5) = 5beta-dihydrotestosterone (MNXM162808) + H(+) (MNXM1) + NADPH (MNXM738702)
Mass and charge balanced.
Compounds:
- 5beta-androstane-3beta,17beta-diol (MNXM1108161; chebi:36715), C19H32O2, charge 0, SMILES C[C@]12CC[C@H](O)C[C@H]1CC[C@@H]1[C@@H]2CC[C@]2(C)[C@@H](O)CC[C@@H]12
- NADP(+) (MNXM5; chebi:58349), C21H25N7O17P3, charge -3, SMILES NC(=O)C1=CC=C[N+]([C@@H]2O[C@H](COP(=O)([O-])OP(=O)([O-])OC[C@H]3O[C@@H](N4C=NC5=C4N=CN=C5N)[C@H](OP(=O)([O-])[O-])[C@@H]3O)[C@@H](O)[C@H]2O)=C1
- 5beta-dihydrotestosterone (MNXM162808; chebi:2150), C19H30O2, charge 0, SMILES C[C@]12CCC(=O)C[C@H]1CC[C@@H]1[C@@H]2CC[C@]2(C)[C@@H](O)CC[C@@H]12
- H(+) (MNXM1; mnx:PROTON), H, charge 1, SMILES [H+]
- NADPH (MNXM738702; chebi:57783), C21H26N7O17P3, charge -4, SMILES NC(=O)C1=CN([C@@H]2O[C@H](COP(=O)([O-])OP(=O)([O-])OC[C@H]3O[C@@H](N4C=NC5=C4N=CN=C5N)[C@H](OP(=O)([O-])[O-])[C@@H]3O)[C@@H](O)[C@H]2O)C=CC1
EC numbers: 1.1.1.184 (carbonyl reductase (NADPH))

The same reaction in each source database:
- Rhea 69012: 5beta-dihydrotestosterone + NADPH + H(+) = 5beta-androstane-3beta,17beta-diol + NADP(+)
- SABIO-RK 11635: H+ + NADPH + 5beta-Androstane-17beta-ol-3-one = NADP+ + 5beta-Androstane-3beta,17beta-diol
